Equation: hydroxymethylphosphonate + O2 = formate + phosphate + 2 H(+)
Left side:
- hydroxymethylphosphonate [hydroxymethylphosphonate(1−)]: CHEBI:71199; formula CH4O4P, charge -1; SMILES O=P([O-])(O)CO
- O2 [dioxygen]: CHEBI:15379; formula O2, charge 0; SMILES O=O
Right side:
- formate: CHEBI:15740; formula CHO2, charge -1; SMILES O=C[O-]
- phosphate [hydrogenphosphate]: CHEBI:43474; formula HO4P, charge -2; SMILES O=P([O-])([O-])O
- 2 x H(+) [hydron]: CHEBI:15378; formula H, charge 1; SMILES [H+]
Reaction SMILES (left to right): O=P([O-])(O)CO.O=O>>[H]C(=O)[O-].O=P([O-])([O-])O.[H+].[H+]
Status: approved, chemically balanced.

Enzymes curated in Swiss-Prot (1 proteins, 1 organisms):
- Gimesia maris (strain ATCC 29201 / DSM 8797 / 534-30) (Planctomyces maris): phnZ1 (P0DX12; physiological direction left-to-right; experimental; PMID:30810303)

Literature: PMID:30810303

Enzyme classification: EC 1.13.11.89, (hydroxymethyl)phosphonate dioxygenase
Cross-references: MetaCyc RXN-20741; KEGG R12451
Rhea entry RHEA:60000.
